Methylhistidines
Mus musculus, Comparative Toxicogenomics Database, MeSH D008762

Effects on cell and tissue processes:
- [2-chloroethyl ethyl sulfide affects metabolic process] which results in decreased abundance of Methylhistidines, in Plasma (PMID 34534560)
